Automatic matches of the figure's words to Homo sapiens gene names (unchecked): TNF, STAT1, IL1B

Caption: Canonical and noncanonical NLR inflammasome activation. NLR inflammasomes are activated by a diverse range of biological molecules and signaling pathways. Multiple models have been postulated to explain the mechanism underlying NLR sensing and activation, including direct ligand interactions, indirect mechanisms associated with sensing biochemical changes within the intracellular environment, the release of DAMPs due to lysosomal destabilization, and/or pore formation at the plasma membrane that promotes K+ efflux. In the canonical NLR inflammasome pathway, the NLR and NLR-like proteins undergo a conformational change after activation that recruits the adaptor protein ASC. ASC serves as a bridge facilitating pro-caspase-1 and NLR oligomerization through CARD-CARD and PYD-PYD domain interactions. NLR inflammasome formation results in the cleavage of caspase-1 into p10 and p20 subunits, which trigger the subsequent cleavage of pro-IL-1β and pro-IL-18 into the mature cytokines. In the noncanonical inflammasome pathway, the production of IFN-β and/or IFN-γ can sufficiently prime cells in part through STAT1 and induce the formation of a hypothetical noncanonical NLR inflammasome in response to intracellular gram-negative bacteria and LPS. Unlike the canonical NLR in-flammasome that cleaves caspase-1, noncanonical inflammasome formation results in the activation of caspase-11. It seems that noncanonical in-flammasome signaling can also induce canonical NLR inflammasome activation and the maturation of IL-1β and IL-18 through a currently undefined mechanism. Likewise, both canonical and noncanonical inflammasome formation initiates the unique form of cell death, termed pyroptosis.
Paper: Emerging Significance of NLRs in Inflammatory Bowel Disease. Beckley K. Davis, et al. Inflamm Bowel Dis. ;20(12):2412-2432. PMC4396872, F1
Pathway figure: Canonical and noncanonical NLR inflammasome activation
